3-dihydroxy-6-methyl-7-(phenylmethyl)-4-propylnaphthalene-1-carboxylic acid
Homo sapiens, Comparative Toxicogenomics Database, MeSH C547455

Interactions in context:
- 3-dihydroxy-6-methyl-7-(phenylmethyl)-4-propylnaphthalene-1-carboxylic acid binds to and results in decreased activity of LDHA protein (PMID 20133848)
- [3-dihydroxy-6-methyl-7-(phenylmethyl)-4-propylnaphthalene-1-carboxylic acid binds to and results in decreased activity of LDHA protein] which results in increased abundance of Reactive Oxygen Species (PMID 20133848)
